Guanylyl cyclase-activating protein 1 (gene GUCA1A, UniProt P43080, HMDBP07722, locus 6p21.1); also called GCAP 1, Guanylate cyclase activator 1A

Organism: Homo sapiens
Location: Lipid-anchor; Membrane
General function: Involved in calcium ion binding
Specific function: Stimulates guanylyl cyclase 1 (GC1) when free calcium ions concentration is low and inhibits GC1 when free calcium ions concentration is elevated. This Ca(2+)-sensitive regulation of GC is a key event in recovery of the dark state of rod photoreceptors following light exposure
Domains: efhand (PF00036)

Associated metabolites:
Calcium

Gene Ontology:
Function: cation binding; ion binding; metal ion binding; binding; calcium ion binding

References:
PMID 14574404, PMID 14702039, PMID 15489334, PMID 7983048, PMID 9425234, PMID 11108966, PMID 11146732, PMID 11484154, PMID 15505030, PMID 15790869, PMID 15735604, PMID 19459154